beta-D-Galactosyl-R (cpd12218) in ModelSEED biochemistry

formula C6H11O6R, charge 0, mass 180.0; SMILES *O[C@@H]1O[C@H](CO)[C@H](O)[C@H](O)[C@H]1O

KEGG C02900

Consumed in:
- GDP-L-fucose + beta-D-Galactosyl-R <=> GDP + H+ + alpha-L-Fucosyl-1,2-beta-D-galactosyl-R (rxn06581, EC 2.4.1.69)
- GDP-L-fucose + beta-D-Galactosyl-R <=> GDP + H+ + alpha-L-Fucosyl-(1->2)-D-galactosyl-R (rxn11591)
- beta-D-Galactosyl-R + GUANOSINE_DIPHOSPHATE_FUCOSE <=> GDP + H+ + alpha-L-Fucosyl-(1->2)-D-galactosyl-R (rxn38108, EC 2.4.1.69)